MNXR170698: 4-hydroxybenzoate brominase (decarboxylating)

Reaction: 4-hydroxybenzoate + 2 H(+) + O2 + NADPH + bromide = NADP(+) + 3-bromo-4-hydroxybenzoate + 2 H2O
Mass and charge balanced.
EC numbers: 1.14.19.55 (4-hydroxybenzoate brominase (decarboxylating))

The same reaction in each source database:
- KEGG R12015: 4-Hydroxybenzoate + NADPH + Bromide + Oxygen + 2 H+ <=> 3-Bromo-4-hydroxybenzoate + NADP+ + 2 H2O
- MetaCyc RXN-19061: 4-hydroxybenzoate + bromide + dioxygen + NADPH + 2 H+ => 3-bromo-4-hydroxybenzoate + 2 H2O + NADP+
- Rhea 56352: 4-hydroxybenzoate + bromide + NADPH + O2 + 2 H(+) = 3-bromo-4-hydroxybenzoate + NADP(+) + 2 H2O
- ModelSEED rxn47165: NADPH + O2 + 2 H+ + 4-Hydroxybenzoate + HBr = 2 H2O + NADP + 3-bromo-4-hydroxybenzoate
